Reaction: H2O + Adenine <-> NH3 + Hypoxanthine (SABIO-RK)
Pathways: Metabolic pathways; Nitrogen metabolism; Purine metabolism
KEGG Reaction: R01244
MetaNetX Reaction: MNXR152871
Rhea Reaction: 23689
MetaCyc Reaction: ADENINE-DEAMINASE-RXN

Aspergillus nidulans: adenine deaminase (EC 3.5.4.2), aah1 (Q8X1T6). Source: Sub-families of alpha/beta barrel enzymes: a new adenine deaminase family (PMID 14643670).
  H2O + Adenine => NH3 + Hypoxanthine; recombinant; pH 7.4, 35 °C; Km(Adenine) 0.00029 M, concentration(Adenine) 3e-05 to 0.0005 M, Vmax 3.333e-06 mol s^-1 g^-1, concentration(unknown compound) 0.00147 mg/ml
Helicobacter pylori: adenine deaminase (EC 3.5.4.2).
  Adenine + H2O => NH3 + Hypoxanthine; rate law Michaelis-Menten; pH 7.5, 30 °C; kcat 0.007833 ± 0.002167 s^-1, Km(Adenine) 0.00204 ± 0.00016 M, concentration(unknown compound) 1.2e-08 M, concentration(Adenine) 0 to 0.002 M, Vmax 5e-08 ± 1.667e-08 M s^-1, kcat/Km(Adenine) 4 M^-1 s^-1